ModelSEED model template for human. Each reaction is followed by the functional roles that bring it into a model.

ATP + CoA + Citrate <=> ADP + Phosphate + Acetyl-CoA + Oxaloacetate (rxn00257; conditional)
  requires: Citrate lyase, subunit 1 (EC 2.3.3.8) OR Citrate lyase, subunit 2 (EC 2.3.3.8)
L-Citramalyl-CoA <=> Pyruvate + Acetyl-CoA (rxn00177; conditional)
  requires: malyl-CoA lyase (EC 4.1.3.24) OR citramalyl-CoA lyase (EC 4.1.3.25)
(3S)-Citryl-CoA <=> Acetyl-CoA + Oxaloacetate (rxn00259; conditional)
Succinyl-CoA + L-Malate <=> Succinate + Malyl-CoA (rxn00286; conditional)
Fumarate + FADH2 => FAD + Succinate (rxn00288; conditional)
  requires: Succinate dehydrogenase cytochrome b-556 subunit OR Succinate dehydrogenase hydrophobic membrane anchor protein OR (Succinate dehydrogenase flavoprotein subunit (EC 1.3.99.1) AND Succinate dehydrogenase cytochrome b558 subunit AND Succinate dehydrogenase iron-sulfur protein (EC 1.3.99.1)) OR Fumarate reductase subunit D OR Fumarate reductase flavoprotein subunit (EC 1.3.99.1) OR Fumarate reductase subunit C
NADPH + H+ + Acrylyl-CoA <=> NADP + Propionyl-CoA (rxn00668; conditional)
ATP + CoA + Citrate <=> ADP + Phosphate + (3S)-Citryl-CoA (rxn00971; conditional)
  requires: citrate---CoA ligase (EC 6.2.1.18)
ATP + CoA + 4-Hydroxybutanoate => PPi + AMP + 4-Hydroxybutyryl-CoA (rxn16139; gapfilling)
Mesaconyl-CoA <=> Mesaconyl-C4-CoA (rxn16143; gapfilling)
H2O + Mesaconyl-C4-CoA <=> L-Citramalyl-CoA (rxn16142; gapfilling)
ATP + CoA + Hydracrylic acid => PPi + AMP + 3-Hydroxypropanoyl-CoA (rxn16146; gapfilling)

These steps belong to the pathway Carbon fixation pathways in prokaryotes.